Pathway: N(7)-methylguanine-tRNA biosynthesis
Organism: Clostridium acetobutylicum (strain ATCC 824 / DSM 792 / JCM 1419 / IAM 19013 / LMG 5710 / NBRC 13948 / NRRL B-527 / VKM B-1787 / 2291 / W)

Class: tRNA modification

Member: tRNA (guanine-N(7)-)-methyltransferase, gene trmB (CA_C2627), UniProt Q97FU9, EC 2.1.1.33
  guanosine(46) in tRNA + S-adenosyl-L-methionine = N(7)-methylguanosine(46) in tRNA + S-adenosyl-L-homocysteine [RHEA:42708]
  Evidence for the pathway: by sequence model
